Curated chemical-gene interactions, Comparative Toxicogenomics Database
Organism: Cavia porcellus

The compound binds to protein:
- DRD2 (PMID 6147851)

Compound: Trifluoperazine (MeSH D014268)
